Category: Prostate cancer cells
Organism: Homo sapiens
Source: UniProt tissue, tissue

Members (7):
- DAB2IP, GPER1, HYAL1, JUN, MIEN1, PAGE4, RNF115